Relations of Homo sapiens ZFYVE19 in PhosphoSitePlus, through Pathway Commons

ZFYVE19 has its phosphorylation controlled by AURKB [PMID 24814515].